OPN4: innate immunity interactions
Curated in InnateDB. Organism: Homo sapiens.

- EGR1 interacts with OPN4 (physical association; OPN4 dna). chromatin immunoprecipitation assay, prostate cancer cell line, PMID 19032775